WP5257 (SBML model, repository wikipathways/SARS-CoV-2-WikiPathways)

Publication: PMID 34801852

Farahani et al. 2022. Schematic Cytokine Storm
[CONVERSION:id644e389c] Interaction is not connected [ARROW:id6822a017] Interaction is not connected [CONVERSION:id73ba40b9] Interaction is not connected [CONVERSION:id91731470] Interaction is not connected [CONVERSION:idc1b858b3] Interaction is not connected [ARROW:a33e2] Interaction is not connected [ARROW:d5974] Interaction is not connected [CONVERSION:e5322] Interaction is not connected [CATALYSIS:idb850b9d3] Interaction edge is invalid (one end is not connected). [Label:ad857] Label cannot be part of reaction. Tranforming to Unknown [Label:f1ba1] Label cannot be part of reaction. Tranforming to Unknown [:b3c5a] Shape can not be part of reaction. Tranforming to Unknown [:afbaf] Shape can not be part of reaction. Tranforming to Unknown [:d4b52] Shape can not be part of reaction. Tranforming to Unknown [Macrophage:d8297] Shape can not be part of reaction. Tranforming to Unknown [:e71d6] Shape can not be part of reaction. Tranforming to Unknown [Macrophage:f071a] Shape can not be part of reaction. Tranforming to Unknown [:c3dd7] Rotation of objects is not supported. Rotation=0.07136076041788497 [:f493c] Shape can not be part of reaction. Tranforming to Unknown


Species
- IL1A: symbol species_0; initial 0; Ensembl ENSG00000115008
- IL1B: symbol species_1; initial 0; Ensembl ENSG00000125538
- IL2: symbol species_2; initial 0; Ensembl ENSG00000109471
- G-CSF: symbol species_3; initial 0
- TNF: symbol species_4; initial 0; Ensembl ENSG00000232810
- IFNG: symbol species_5; initial 0; Ensembl ENSG00000111537
- IL1B: symbol species_6; initial 0; Ensembl ENSG00000125538
- species_7: initial 0
- IL6: symbol species_8; initial 0; Ensembl ENSG00000136244
- IL2: symbol species_9; initial 0; Ensembl ENSG00000109471
- TLRs: symbol species_10; initial 0
- IL6: symbol species_11; initial 0; Ensembl ENSG00000136244
- PAMPs: symbol species_12; initial 0
- GM-CSF: symbol species_13; initial 0
- TNF: symbol species_14; initial 0; Ensembl ENSG00000232810
- IL18: symbol species_15; initial 0; Ensembl ENSG00000150782
- caf57: symbol species_16; initial 0
- IL18: symbol species_17; initial 0; Ensembl ENSG00000150782
- Macrophage: symbol species_18; initial 0
- IFNG: symbol species_19; initial 0; Ensembl ENSG00000111537
- IL6: symbol species_20; initial 0; Ensembl ENSG00000136244

Reactions
1. da227 (biochemical reaction): species_7 => species_7
2. id55444fda (biochemical reaction): species_7 => PAMPs
3. id5fe8cb24 (biochemical reaction): species_7 => IFNG (species_19)
4. f2598 (biochemical reaction): Macrophage => IL6 (species_20)
5. e3cfe (biochemical reaction): IL6 (species_20) => Macrophage
6. idf5f22ce1 (biochemical reaction): species_7 => caf57
7. idd03d5ec3 (biochemical reaction): species_7 => species_7
8. idb29cb79a (biochemical reaction): species_7 => IL6 (species_20)
9. c3d90 (biochemical reaction): Macrophage => species_7
10. id3af1d382 (biochemical reaction): Macrophage => species_7
11. id59008bf (biochemical reaction): species_7 => IL1B (species_1)
12. cda58 (biochemical reaction): GM-CSF => Macrophage
13. id89793d1b (biochemical reaction): species_7 => IL18 (species_17)
14. id870b88cb (biochemical reaction): IL18 (species_17) => species_7
15. id23af5913 (biochemical reaction): IFNG (species_19) => Macrophage